Relations of Homo sapiens PRUNE1 in HumanCyc, through Pathway Commons
These relations were computed from reaction records, so a cited paper may support only one of the underlying steps.

PRUNE1 catalyses a step that follows the step catalysed by NMNAT1 [PMID 11027696]; NMNAT2 [PMID 12359228]; NMNAT3 [PMID 17402747].
PRUNE1 catalyses a step that precedes the step catalysed by ATP5F1A [PMID 12110673]; ATP5F1B [PMID 12110673]; ATP5F1C [PMID 12110673]; ATP5F1D [PMID 12110673]; ATP5F1E [PMID 12110673]; ATP5MC1 [PMID 12110673]; ATP5MC2 [PMID 12110673]; ATP5MC3 [PMID 12110673]; ATP5ME [PMID 12110673]; ATP5MF [PMID 12110673]; ATP5MG [PMID 12110673]; ATP5PB [PMID 12110673]; ATP5PD [PMID 12110673]; ATP5PF [PMID 12110673]; ATP5PO [PMID 12110673]; ATP6V0A1 [PMID 9572882, 9916796, 10888887, 18157129, 18632794, 19113919]; ATP6V0B [PMID 9572882, 9916796, 10888887, 18157129, 18632794, 19113919]; ATP6V0C [PMID 9572882, 9916796, 10888887, 18157129, 18632794, 19113919]; ATP6V0D1 [PMID 9572882, 9916796, 10888887, 18157129, 18632794, 19113919]; ATP6V0E1 [PMID 9572882, 9916796, 10888887, 18157129, 18632794, 19113919]; ATP6V1A [PMID 9572882, 9916796, 10888887, 18157129, 18632794, 19113919]; ATP6V1B2 [PMID 9572882, 9916796, 10888887, 18157129, 18632794, 19113919]; ATP6V1C1 [PMID 9572882, 9916796, 10888887, 18157129, 18632794, 19113919]; ATP6V1D [PMID 9572882, 9916796, 10888887, 18157129, 18632794, 19113919]; ATP6V1E1 [PMID 9572882, 9916796, 10888887, 18157129, 18632794, 19113919].
PRUNE1 catalyses a step that precedes the step catalysed by ATP6V1F [PMID 9572882, 9916796, 10888887, 18157129, 18632794, 19113919]; ATP6V1G1 [PMID 9572882, 9916796, 10888887, 18157129, 18632794, 19113919]; ATP6V1H [PMID 9572882, 9916796, 10888887, 18157129, 18632794, 19113919]; ATPAF1 [PMID 12110673]; ATPAF2 [PMID 12110673]; CYBB; DUOX1; DUOX2; MT-ATP6 [PMID 12110673]; MT-ATP8 [PMID 12110673]; MTAP [PMID 8687427]; NOX1; NOX3; NOX4; NOX5; PHKA1; PHKA2; PHKB; PHKG1; PHKG2; PNP [PMID 114517, 412851, 12180982]; PYGB [PMID 3346228]; PYGL [PMID 9536091]; PYGM [PMID 3466902]; VPS9D1 [PMID 12110673].
PRUNE1 controls consumption of diphosphoric acid.
PRUNE1 controls production of hydrogenphosphate; hydron.